A drug

[Properties]
Formula: C12H10F3N3O4
Exact mass: 317.0623
Mol weight: 317.22

[Efficacy]
Antineoplastic, Androgen receptor antagonist

[Diseases]
Prostate Cancer

[Targets]
NR3C4 (AR)

[Pathways of the targets]
Pathways in cancer (hsa05200)
Prostate cancer (hsa05215)

[Networks]
Prostate cancer (nt06272)

[Class]
Antineoplastic
DG01591  Androgen receptor antagonist
DG01624  Flutamide-type antiandrogen

The drug described above: Nilutamide (USAN/INN)
KEGG drug D00965
Also called: Nilandron (TN)

[Classification]
Anatomical Therapeutic Chemical (ATC) classification > L ANTINEOPLASTIC AND IMMUNOMODULATING AGENTS > L02 ENDOCRINE THERAPY > L02B HORMONE ANTAGONISTS AND RELATED AGENTS > L02BB Anti-androgens > L02BB02 Nilutamide
USP drug classification > Antineoplastics > Antiandrogens > Nilutamide
Drug groups > Antineoplastic > DG01591  Androgen receptor antagonist > DG01624  Flutamide-type antiandrogen
Drug classes > Antineoplastic > DG01591  Androgen receptor antagonist
Target-based classification of drugs > Nuclear receptors > Estrogen like receptors > 3-Ketosteroid receptor > NR3C4 (AR)

[Comment]
Same as: C08164
ATC code: L02BB02
Product: D00965<US>

[Cross-references]
CAS: 63612-50-0
PubChem: 7848028
ChEBI: 7573
LigandBox: D00965
NIKKAJI: J33.120A
